Influence of Single Nucleotide Polymorphisms on Vitamin D Receptor Protein Levels and Function in Chronic Liver Disease
The Influence of Single Nucleotide Polymorphisms on Vitamin D Receptor Protein Levels and Function in Chronic Liver Disease. Evanthia Tourkochristou, et al. Int J Mol Sci. 2023 Jul;24(14):11404. PMC10380285, F1

Vitamin D-VDR pathways and regulation of downstream gene expression. Vitamin D exerts its biological effects by interacting with the VDR receptor through two distinct pathways: the genomic pathway and the nongenomic pathway. These pathways play a critical role in regulating downstream gene expression, which can affect hepatocyte and liver tissue homeostasis. (For a detailed description of the vitamin D-VDR pathways and the regulation of downstream gene expression, see the .

Candidate Homo sapiens genes, from OCR of the figure and alias matching: VDR, SP1, G6PD, SRC, SP3, NDUFA13
